Hcls1 (hematopoietic cell specific Lyn substrate 1)
Mus musculus, TRRUST v2

Content: regulatory links found by sentence-based text mining and checked by hand

Activated targets (1):
- Ighg2b (immunoglobulin heavy constant gamma 2B): PMID 16099047, 11544313
